Pathway figure: Natural anti-CCR5 antibodies (Abs) to ECL1 triggers a Class B CCR5 trafficking pathway in T cells
Paper: The Role of Natural Antibodies to CC Chemokine Receptor 5 in HIV Infection. Assunta Venuti, et al. Front Immunol. 2017;8:1358. PMC5670346, Figure 1

Caption: Natural anti-CCR5 antibodies (Abs) to ECL1 triggers a Class B CCR5 trafficking pathway in T cells. After stimulation with anti-CCR5 Abs, the CCR5 receptor associates with G protein and G protein-coupled receptor kinases (GRKs) trigger receptor phosphorylation. β-arrestin1/2 can initiate desensitization (at 150 min) with consequent internalization of CCR5 by clathrin-coated pits. In particular, activated CCR5 together with β-arrestin2 is accumulated into protein complexes and induces the activation and retention in the cytoplasm of MAP kinase ERK1. These events determine the formation of a CCR5 signalosome with β-arrestin2 and ERK1 into the cytosol, which remains stable from 150 min up to 48 h. The signalosome could be targeted for degradation with consequent de novo synthesis of the proteins complex (CCR5, β-arrestin2, and ERK1). As a consequence, CCR5 reappears on the cell surface with long-lasting kinetics (8 days).
